Nicotine (part 1 of 4)
Rattus norvegicus, Comparative Toxicogenomics Database, MeSH D009538

Nicotine results in decreased expression of mRNA:
- Acta1, Actrt2, Cacng1, Ca3, Cyp17a1, Mypn, Ndufaf2, Phldb3, Unc45b (PMID 27782041)
- Ascl1, Avp, Dlg4, Dnmt1, Gad2, Pax6, Reln, Slc17a6, Tgfbr2 (PMID 28555334)
- Aacs, Anxa1, Insig1, Mapk9, Mtor, Pax8, Pla2g4a (PMID 26776438)
- Acan, Col2a1, Smad2, Smad3, Sox9, Tgfb1, Tgfbr1 (PMID 29660438)
- Crh, Cyp11a1, Hsd11b2, Igf1, Igf1r, Insr, Irs1 (PMID 22265867)
- Ciao1, Egfr, Kcnk1, Pfn1, Rgs13, Rps6kb2 (PMID 11478936)
- Jak2, Lepr, Lipe, Pnpla2, Ppara, Ppargc1a (PMID 29155039)
- Abca1, Abcg1, Nr1h2, Nr1h3, Scarb1 (PMID 30036686)
- Fshb, Gnrhr, Hsd17b3, Hsd3b1, Lhb (PMID 28986172)
- Bcl2, Bmp4, Pax3, Snai2 (PMID 20339300)
- Ascl2, Gcm1, Hand1 (PMID 24368670)
- Bglap, Ibsp, Tnfsf11 (PMID 29981921)
- Chrna4, Chrna7, Chrnb2 (PMID 20060465)
- Cidea, Prdm16, Ucp1 (PMID 33091441)
- Cyp11b1, HSD3B, Nr5a1 (PMID 24709674)
- Alpl, Col1a1 (PMID 39207236)
- Angptl4, Retn (PMID 32512034)
- Ccl2, Tnf (PMID 15135227)
- Cyp19a1, Hsd17b1 (PMID 30959089)
- Mmp13, Mmp2 (PMID 34153408)
- Nr3c1, Nr3c2 (PMID 22975262)
- Agtr2 (PMID 19429393)
- Cyp1a2 (PMID 26463278)
- Fos (PMID 16690037)
- Grm1 (PMID 28339662)
- Gsta4 (PMID 9774145)
- Star (PMID 20498001)
- Tacr1 (PMID 27329243)

Nicotine results in increased expression of mRNA:
- Cacna1h, Cadm3, Cd86, Celf6, F2rl2, Gpr83, Ihh, Mcmdc2, Nt5dc1, Tada2b (PMID 27782041)
- Igf1r, Ins2, Itgb5, Map2k6, Mapk8, Prkca, Prkce, Tnf, Tnfrsf1a, Vegfa (PMID 20426880)
- Acta2, Col1a1, Col3a1, Timp1, Timp2 (PMID 34153408)
- Adipor2, Hsd11b1, Lepr, Nr3c1, Prkaa2 (PMID 22265867)
- Egr1, Hsd11b2, Igf1, Igf2 (PMID 29486207)
- Il1b, Il6, Nos2, Ptgs2 (PMID 19673871)
- Bax, Msx1, Tp53 (PMID 20339300)
- Chga, Chgb, Scg2 (PMID 1907749)
- Chrna10, Chrna7, Chrnb3 (PMID 30959089)
- Gabra3, Gabra5, Gabra6 (PMID 28339662)
- Itpkb, Pten, Rapgef3 (PMID 11478936)
- Kdr, Pdgfb, Pgf (PMID 32512034)
- Mmp13, Mmp3, Nlrp3 (PMID 39098741)
- Acaca, Fasn (PMID 24368177)
- Cyp2a1, Cyp2a2 (PMID 22934830)
- Hdac1, Snai1 (PMID 34245815)
- Socs3, Srebf1 (PMID 29155039)
- Tacr1, Trpv1 (PMID 26524655)
- Acsl6 (PMID 22205969)
- Agtr1b (PMID 22728133)
- Bdnf (PMID 9503263)
- Casp3 (PMID 19815060)
- Chrna4 (PMID 24368670)
- Chrnb2 (PMID 28555334)
- Cyp2a3 (PMID 14972772)
- Cyp2b1 (PMID 10799646)
- Ebf2 (PMID 35026373)
- Fgf2 (PMID 15465631)
- Fos (PMID 16690037)
- Gad1 (PMID 18312583)
- Gja4 (PMID 28087314)
- Gsta4 (PMID 9774145)
- Hdac2 (PMID 24709674)
- Hdac4 (PMID 31846720)
- Il1r1 (PMID 27180639)
- Npy (PMID 2233698)
- Ryr2 (PMID 21113126)
- Th (PMID 29246838)
- Tnfrsf11b (PMID 29981921)

Nicotine results in decreased expression of protein:
- Atp5f1a, mt-Co1, Ndufb8, P4hb, Sod2, Timp4, Uqcrc2 (PMID 28681937)
- Hgf, Kdr, Npy, Ppargc1a, Ucp1, Vegfa (PMID 33091441)
- Abca1, Abcg1, Nr1h2, Nr1h3, Scarb1 (PMID 30036686)
- Col2a1, Smad2, Sox9, Tgfb1, Tgfbr1 (PMID 29660438)
- Ahrr, Cyp1a1, Arnt, Cyp1b1 (PMID 35577041)
- Cyp11a1, Cyp17a1, Hsd17b3, Hsd3b1 (PMID 28986172)
- Fshb, Hsd17b1, Lhb, Star (PMID 20498001)
- Gcm1, Hand1, Prok1 (PMID 24368670)
- Igf1, Igf1r, Insr (PMID 20960268)
- Alb, Bcl2l1 (PMID 38229321)
- Bcl2, Parp1 (PMID 29972271)
- Bglap, Col1a1 (PMID 39207236)
- Ccl2, Il1b (PMID 15976189)
- Chrna7, Tacr1 (PMID 27329243)
- Crh, Hsd11b2 (PMID 22265867)
- Cyp19a1, Mki67 (PMID 30959089)
- Mapk1, Mapk3 (PMID 20050989)
- Notch4, Tjp1 (PMID 20722969)
- Acan (PMID 34245815)
- Agtr2 (PMID 19429393)
- Bax (PMID 34153408)
- Cartpt (PMID 23623838)
- Cort (PMID 26776438)
- Fgf2 (PMID 14732461)
- Nr5a1 (PMID 24709674)
- Pomc (PMID 28555334)

Nicotine results in increased expression of protein:
- Acta2, Bcl2, Chrna4, Col1a1, Col3a1 (PMID 34153408)
- Agtr1a, Ccn2, Tgfb1 (PMID 22691361)
- Bax, Casp9, Cycs (PMID 29972271)
- Casp1, Il18, Nlrp3 (PMID 39098741)
- Gpt, Il1b, Il6 (PMID 38229321)
- Hdac1, Hdac2, Snai1 (PMID 34245815)
- Anxa1, Fpr1 (PMID 39824327)
- Chgb, Npy (PMID 1907749)
- Crh, Lep (PMID 23623838)
- Egr1, Hsd11b2 (PMID 29486207)
- Gpx1, Sod2 (PMID 18343235)
- Htr1a, Htr2a (PMID 30247698)
- Pnmt, Th (PMID 29246838)
- Tacr1, Trpv1 (PMID 26524655)
- Alb (PMID 25662863)
- Calb1 (PMID 11226671)
- Casp3 (PMID 12218695)
- Ccnd1 (PMID 15983034)
- Chrna7 (PMID 31622651)
- Cyp2b1 (PMID 10799646)
- Cyp2e1 (PMID 16434548)
- Fas (PMID 18203686)
- Fasn (PMID 24368177)
- Fgf2 (PMID 15465631)
- Fos (PMID 16251992)
- Fosb (PMID 17324382)
- Gad1 (PMID 28555334)
- Hdac4 (PMID 31846720)
- Icam1 (PMID 12575837)
- Il1r1 (PMID 27180639)
- Ins1 (PMID 29155039)
- Mki67 (PMID 31678612)
- Myh7 (PMID 25280790)
- Nos2 (PMID 19673871)
- Nr3c1 (PMID 22265867)
- Ptgs2 (PMID 18068289)
- Ryr2 (PMID 21113126)
- Tnf (PMID 17216608)
- Txn1 (PMID 28082123)
- Vegfa (PMID 16499655)

Nicotine affects the expression of mRNA:
- Akt2, Cebpa, Fasn, Hmgcr, Hsd11b1, Hsd11b2, Igf1, Igf1r (PMID 31972234)
- Bdnf, Casp2, Casp3, Casp8, Faslg, Mef2c, Pdgfa (PMID 20426880)
- Hgf, Tgfb1, Tnf (PMID 32512034)
- Grm2 (PMID 28339662)
- Hmox1 (PMID 22954530)
- Stat3 (PMID 29155039)
- Tp53 (PMID 10837795)

Nicotine results in increased activity of protein:
- Ada, Ggt1, Xdh (PMID 31857090)
- Chrna3, Chrnb4, Trpv1 (PMID 19483072)
- Ache, Chat (PMID 21633116)
- Ednrb, Tbxa2r (PMID 21316381)
- Casp3 (PMID 18203686)
- Cat (PMID 11747978)
- Chrna7 (PMID 17241116)
- Gsta4 (PMID 9774145)
- Hras (PMID 15983034)
- Mapk8 (PMID 17021677)
- Mpo (PMID 17216608)

Nicotine results in decreased activity of protein:
- Cyp11a1, Hsd17b3, Hsd3b1 (PMID 28986172)
- Ache, Chat (PMID 21633116)
- G6pd, Gsr (PMID 20498001)
- Mdh2, Ogdh (PMID 29972271)
- Cat (PMID 10509436)
- Mpo (PMID 15976189)
- Slc1a1 (PMID 24355585)
- Slc6a3 (PMID 23999947)

Nicotine results in increased phosphorylation of protein:
- Akt1, Mbp (PMID 15983034)
- Eif2ak3, Eif2s1 (PMID 26803847)
- Jak2, Stat3 (PMID 34153408)
- Mapk1, Mapk3 (PMID 20050989)
- Creb1 (PMID 21113126)
- Elk1 (PMID 29486207)

Nicotine affects the expression of protein:
- Cort, Pomc (PMID 22975262)
- Agtr2 (PMID 22691361)
- Igf1 (PMID 31972234)

Nicotine results in decreased methylation of gene:
- Dlg4, Grid1 (PMID 32994467)
- Nkain3, Tab1 (PMID 35026373)

Nicotine results in increased secretion of protein:
- Cycs (PMID 18203686)
- Il1b (PMID 27180639)
- Serpine1 (PMID 21596853)

Nicotine results in increased methylation of gene:
- Lrrtm4, Nrxn3, Syt3 (PMID 32994467)

Nicotine results in decreased phosphorylation of protein:
- Akt1 (PMID 38229321)
- Bad (PMID 20447445)

Nicotine affects the localization of protein:
- Bax (PMID 18203686)
- Cycs (PMID 15985439)

Nicotine results in increased expression of protein alternative form:
- Faslg (PMID 18203686)
- Pomc (PMID 23623838)

Nicotine results in increased methylation of promoter:
- Aacs (PMID 26776438)

Nicotine results in increased secretion of protein alternative form:
- Avp (PMID 3681699)

Nicotine results in increased activity of protein alternative form:
- Casp3 (PMID 20447445)

Nicotine results in increased cleavage of protein:
- Casp3 (PMID 30959089)

Nicotine results in decreased methylation of promoter:
- Gad1 (PMID 28555334)

Nicotine results in decreased activity of protein alternative form:
- Kng1 (PMID 7807204)

Nicotine results in decreased susceptibility to protein:
- Lep (PMID 23623838)

Nicotine results in increased degradation of protein:
- Nfkbia (PMID 17021677)

Nicotine results in decreased expression of:
- Star (PMID 21971485)

Nicotine affects the susceptibility to:
- Vegfa (PMID 21378373)

Interactions in context:
- Nicotine inhibits the reaction [Chlorpyrifos results in decreased activity of ACHE protein] (PMID 20097188)
- Bungarotoxins inhibits the reaction [Nicotine results in increased expression of ACTA2 protein] (PMID 34153408)
- Nicotine promotes the reaction [Arginine results in increased expression of ACTA2 protein] (PMID 34153408)
- Sodium Acetate inhibits the reaction [Nicotine results in increased activity of ADA protein] (PMID 31857090)
- [Cholecalciferol co-treated with Nicotine] results in decreased expression of ADM2 protein (PMID 19910445)
- IGF1 protein inhibits the reaction [Nicotine results in decreased phosphorylation of AKT1 protein] (PMID 39207236)
- dexpanthenol inhibits the reaction [Nicotine results in decreased expression of ALB protein] (PMID 38229321)
- APP protein modified form inhibits the reaction [Nicotine results in increased secretion of Acetylcholine] (PMID 16474004)
- spiro(imidazo-(1,2-a)pyridine-3,2-indan)-2(3H)-one inhibits the reaction [APP protein modified form inhibits the reaction [Nicotine results in increased secretion of Acetylcholine]] (PMID 16474004)
- Nicotine inhibits the reaction [Tunicamycin results in increased expression of ATF6 protein] (PMID 18477628)
- dexpanthenol inhibits the reaction [Nicotine results in increased expression of BAX protein] (PMID 38229321)
- Folic Acid inhibits the reaction [Nicotine results in increased expression of BAX protein] (PMID 29972271)
- IGF1 protein inhibits the reaction [Nicotine results in increased expression of BAX protein] (PMID 39207236)
- Folic Acid inhibits the reaction [Nicotine results in decreased expression of BCL2 protein] (PMID 29972271)
- Mecamylamine inhibits the reaction [Nicotine results in increased expression of CALB1 protein] (PMID 11226671)
- [Cholecalciferol co-treated with Nicotine] results in increased expression of CALCRL protein (PMID 19910445)
- Nicotine inhibits the reaction [Tunicamycin results in increased activity of CASP12 protein] (PMID 18477628)
- [Ethanol co-treated with Nicotine] results in increased expression of CASP3 protein (PMID 12218695)
- Nicotine inhibits the reaction [Ethanol results in increased activity of CASP3 protein] (PMID 16237857)
- dexpanthenol inhibits the reaction [Nicotine results in increased expression of CASP9 protein] (PMID 38229321)
- Folic Acid inhibits the reaction [Nicotine results in increased expression of CASP9 protein] (PMID 29972271)
- [acephate co-treated with methamidophos co-treated with Nicotine] results in increased activity of CAT protein (PMID 10874619)
- [Ethanol co-treated with Nicotine] results in decreased activity of CAT protein (PMID 11747978)
- [Ethanol co-treated with Nicotine] results in increased activity of CAT protein (PMID 11747978)
- Folic Acid inhibits the reaction [Nicotine results in decreased activity of CAT protein] (PMID 29972271)
- Mecamylamine inhibits the reaction [Nicotine results in decreased expression of CCL2 mRNA] (PMID 15135227)
- [Nicotine results in increased abundance of Cotinine] which results in increased expression of CD68 mRNA (PMID 29617909)
- [Nicotine results in increased abundance of Cotinine] which results in increased expression of CEBPA protein (PMID 29617909)
- [Nicotine results in increased abundance of Cotinine] which results in increased expression of CEBPB mRNA (PMID 29617909)
- Nicotine inhibits the reaction [Vanadium results in decreased expression of CHAT protein] (PMID 22119111)
- Nicotine promotes the reaction [Bucladesine results in increased expression of CHAT protein] (PMID 20361958)
- Cocaine inhibits the reaction [Nicotine results in increased activity of [CHRNA3 protein binds to CHRNB2 protein]] (PMID 10336510)
- Nicotine analog binds to and results in increased activity of [CHRNA3 protein binds to CHRNB4 protein] (PMID 15615518)
- Nicotine binds to and results in increased activity of [CHRNA3 protein binds to CHRNB4 protein] (PMID 15615518)
- Nicotine results in increased activity of [CHRNA3 protein binds to CHRNB2 protein] (PMID 10336510)
- Nicotine results in increased activity of [CHRNA3 protein binds to CHRNB4 protein] (PMID 11600638)
- 1-(5-azido-6-chloropyridin-3-ylmethyl)-2-nitroiminoimidazolidine inhibits the reaction [Nicotine analog binds to [CHRNA4 protein co-treated with CHRNB2 protein]] (PMID 11150171)
- Bungarotoxins inhibits the reaction [Nicotine results in increased expression of CHRNA4 protein] (PMID 34153408)
- Cocaine inhibits the reaction [Nicotine results in increased activity of [CHRNA4 protein binds to CHRNB2 protein]] (PMID 10336510)
- Dihydro-beta-Erythroidine analog inhibits the reaction [Nicotine results in increased expression of CHRNA4 mRNA] (PMID 28555334)
- [Dihydro-beta-Erythroidine binds to and results in decreased activity of [CHRNA4 protein binds to CHRNB2 protein]] which results in decreased susceptibility to Nicotine (PMID 10945867, 16915382)
- imidacloprid analog inhibits the reaction [Nicotine analog binds to [CHRNA4 protein co-treated with CHRNB2 protein]] (PMID 10377228)
- N-(5-azido-6-chloropyridin-3-ylmethyl)-N'-methyl-N''-nitroguanidine inhibits the reaction [Nicotine analog binds to [CHRNA4 protein co-treated with CHRNB2 protein]] (PMID 11150171)
- Nicotine analog binds to [CHRNA4 protein binds to CHRNB2 protein] (PMID 15615518, 19252481)
- Nicotine analog binds to [CHRNA4 protein co-treated with CHRNB2 protein] (PMID 10377228, 11150171)
- Nicotine binds to [CHRNA4 protein binds to CHRNB2 protein] (PMID 15615518, 19252481)
- [Nicotine co-treated with Benzo(a)pyrene] results in decreased expression of [CHRNA4 protein binds to CHRNB2 protein] (PMID 30247698)
- Nicotine results in increased activity of [CHRNA4 protein binds to CHRNB2 protein] (PMID 10336510)
- Nicotine results in increased expression of [CHRNA4 protein binds to CHRNB2 protein] (PMID 11124396, 30247698)
- [methyllycaconitine binds to and results in decreased activity of CHRNA7 protein] which affects the susceptibility to Nicotine (PMID 18385335)
- [Nicotine co-treated with Butylhydroxybutylnitrosamine] results in increased expression of CHRNA7 protein (PMID 29501575)
- Nicotine inhibits the reaction [iodo-alpha-bungarotoxin binds to CHRNA7 protein] (PMID 19448648)
- Nicotine inhibits the reaction [methyllycaconitine binds to CHRNA7 protein] (PMID 17218065)
- [Nicotine results in increased activity of CHRNA7 protein] which results in increased transport of Calcium (PMID 17709503)
- Nicotine results in increased expression of and results in increased phosphorylation of CHRNA7 protein (PMID 17709503)
- Nicotine results in increased activity of [NACHRALPHA1 protein co-treated with CHRNB2 protein] (PMID 16981889)
- Nicotine promotes the reaction [Arginine results in increased expression of COL1A2 protein] (PMID 34153408)
- Nicotine promotes the reaction [Arginine results in increased expression of COL3A1 protein] (PMID 34153408)
- CREB1 protein promotes the reaction [Nicotine results in increased expression of RYR2 mRNA] (PMID 21113126)
- Excitatory Amino Acid Antagonists inhibits the reaction [Nicotine results in increased phosphorylation of CREB1 protein] (PMID 21113126)
- KN 93 inhibits the reaction [Nicotine results in increased phosphorylation of CREB1 protein] (PMID 21113126)
- Mecamylamine inhibits the reaction [Nicotine results in increased phosphorylation of CREB1 protein] (PMID 21113126)
- Nicotine promotes the reaction [CREB1 protein modified form binds to RYR2 promoter] (PMID 21113126)
- Nifedipine inhibits the reaction [Nicotine results in increased phosphorylation of CREB1 protein] (PMID 21113126)
- Ryanodine inhibits the reaction [Nicotine results in increased phosphorylation of CREB1 protein] (PMID 21113126)
- Folic Acid inhibits the reaction [Nicotine results in increased expression of CYCS protein] (PMID 29972271)
- Nicotine inhibits the reaction [[Calcium co-treated with Phosphates] affects the localization of CYCS protein] (PMID 15985439)
- bisphenol A promotes the reaction [Nicotine results in decreased expression of CYP19A1 protein] (PMID 35577041)
- bisphenol A promotes the reaction [Nicotine results in decreased expression of CYP1A1 protein] (PMID 35577041)
- bisphenol A promotes the reaction [Nicotine results in decreased expression of CYP1B1 protein] (PMID 35577041)
- CYP2A6 protein results in increased hydroxylation of Nicotine (PMID 12919726)
- CYP2B1 protein results in increased metabolism of Nicotine (PMID 10799646)
- [Nicotine co-treated with 2,2',3,5',6-pentachlorobiphenyl] results in increased expression of CYP2B1 mRNA (PMID 26463278)
- Nicotine results in increased expression of and results in increased activity of CYP2B1 protein (PMID 20599831)
- [Nicotine results in increased expression of CYP2B1 protein] which results in increased abundance of Cotinine (PMID 10799646)
- [Nicotine results in increased expression of CYP2B1 protein] which results in increased metabolism of Nicotine (PMID 10799646)
- [Nicotine co-treated with 2,2',3,5',6-pentachlorobiphenyl] results in increased expression of CYP3A2 mRNA (PMID 26463278)
- Nicotine inhibits the reaction [1-Methyl-4-phenylpyridinium results in increased expression of DDIT3 protein] (PMID 28082123)
- Dihydro-beta-Erythroidine analog inhibits the reaction [Nicotine results in decreased expression of DNMT1 mRNA] (PMID 28555334)
- [SCH 23390 binds to and results in decreased activity of DRD1 protein] which results in decreased susceptibility to Nicotine (PMID 1833784)
- DRD2 mRNA results in decreased susceptibility to Nicotine (PMID 24239691)
- [Raclopride binds to and results in decreased activity of DRD2 protein] which results in decreased susceptibility to Nicotine (PMID 1833784)
- Mecamylamine inhibits the reaction [Nicotine results in increased phosphorylation of EIF2AK3 protein] (PMID 26803847)
- ursodoxicoltaurine inhibits the reaction [Nicotine results in increased phosphorylation of EIF2AK3 protein] (PMID 26803847)
- Nicotine promotes the reaction [NR1H3 protein binds to FASN promoter] (PMID 24368177)
- Mecamylamine inhibits the reaction [Nicotine results in increased expression of FGF2 mRNA] (PMID 9832142)
- triethyl-(beta-4-stilbenoxyethyl)ammonium inhibits the reaction [Nicotine results in increased expression of FGF2 mRNA] (PMID 22198237)
- Acetaldehyde promotes the reaction [Nicotine results in increased expression of FOS mRNA] (PMID 17287824)
- Saponins inhibits the reaction [Nicotine results in increased expression of FOS protein] (PMID 16251992)
- Dihydro-beta-Erythroidine analog inhibits the reaction [Nicotine results in increased expression of GAD1 mRNA] (PMID 28555334)
- Sodium Acetate inhibits the reaction [Nicotine results in increased activity of GGT1 protein] (PMID 31857090)
- dexpanthenol inhibits the reaction [Nicotine results in increased expression of GPT protein] (PMID 38229321)
- SNAI1 protein affects the reaction [Nicotine results in increased expression of HDAC1 mRNA] (PMID 34245815)
- SNAI1 protein affects the reaction [Nicotine results in increased expression of HDAC1 protein] (PMID 34245815)
- SNAI1 protein affects the reaction [Nicotine results in increased expression of HDAC2 mRNA] (PMID 34245815)
- SNAI1 protein affects the reaction [Nicotine results in increased expression of HDAC2 protein] (PMID 34245815)
- ursodoxicoltaurine inhibits the reaction [Nicotine results in increased expression of HSD11B1 mRNA] (PMID 26803847)
- Taurine inhibits the reaction [Nicotine results in decreased expression of HSD17B1 protein] (PMID 20498001)
- Nicotine inhibits the reaction [1-Methyl-4-phenylpyridinium results in increased expression of HSPA5 protein] (PMID 28082123)
- Nicotine inhibits the reaction [Tunicamycin results in increased expression of HSPA5 protein] (PMID 18477628)
- Nicotine results in increased activity of [HTR1B protein binds to HTR2A protein] (PMID 21316381)
- [Nicotine co-treated with Benzo(a)pyrene] results in decreased expression of HTR2A protein (PMID 30247698)
- Nicotine results in decreased expression of and results in decreased secretion of IGF1 protein (PMID 39207236)
- Rosiglitazone inhibits the reaction [Nicotine results in decreased expression of IGF1 protein] (PMID 20960268)
- Nicotine inhibits the reaction [Acetic Acid results in increased expression of IL1B protein] (PMID 23810507)
- Nicotine inhibits the reaction [lipopolysaccharide, Escherichia coli O111 B4 results in increased expression of IL1B mRNA] (PMID 27984197)
- [Nicotine results in increased abundance of Cotinine] which results in increased expression of IL1B mRNA (PMID 29617909)
- methyllycaconitine affects the reaction [Nicotine results in increased expression of IL1R1 mRNA] (PMID 27180639)
- methyllycaconitine affects the reaction [Nicotine results in increased expression of IL1R1 protein] (PMID 27180639)
- IL1RN protein inhibits the reaction [Nicotine results in increased activity of Capsaicin] (PMID 27180639)
- [Nicotine results in increased abundance of Cotinine] which results in increased expression of IL6 mRNA (PMID 29617909)
- Sodium Acetate inhibits the reaction [Nicotine results in increased expression of INS1 protein] (PMID 31857090)
- Bungarotoxins inhibits the reaction [Nicotine results in increased phosphorylation of JAK2 protein] (PMID 34153408)
- Nicotine promotes the reaction [MAPK8 protein results in increased phosphorylation of JUN protein] (PMID 17021677)
- Capsaicin promotes the reaction [Nicotine results in decreased activity of KNG1 protein alternative form] (PMID 7807204)
- Kainic Acid promotes the reaction [Nicotine results in decreased activity of KNG1 protein alternative form] (PMID 7807204)
- Melatonin inhibits the reaction [Nicotine results in decreased expression of MAPK1 protein] (PMID 20050989)
- Melatonin inhibits the reaction [Nicotine results in increased phosphorylation of MAPK1 protein] (PMID 20050989)
- Nicotine results in increased phosphorylation of and results in increased activity of MAPK1 protein (PMID 15983034, 18204935)
- Melatonin inhibits the reaction [Nicotine results in decreased expression of MAPK3 protein] (PMID 20050989)
- Melatonin inhibits the reaction [Nicotine results in increased phosphorylation of MAPK3 protein] (PMID 20050989)
- Nicotine results in increased phosphorylation of and results in increased activity of MAPK3 protein (PMID 15983034, 18204935)
- Folic Acid inhibits the reaction [Nicotine results in decreased activity of MDH2 protein] (PMID 29972271)
- [Cholecalciferol co-treated with Nicotine] results in decreased expression of MGP protein (PMID 19910445)
- Hexamethonium inhibits the reaction [[Nicotine co-treated with Butylhydroxybutylnitrosamine] results in increased expression of MKI67 protein] (PMID 29501575)
- methyllycaconitine inhibits the reaction [[Nicotine co-treated with Butylhydroxybutylnitrosamine] results in increased expression of MKI67 protein] (PMID 29501575)
- [Nicotine co-treated with Butylhydroxybutylnitrosamine] results in increased expression of MKI67 protein (PMID 29501575)
- Acetylcysteine inhibits the reaction [Nicotine results in increased activity of MPO protein] (PMID 17216608)
- erdosteine inhibits the reaction [Nicotine results in increased activity of MPO protein] (PMID 17216608)
- Nicotine inhibits the reaction [Acetic Acid results in increased activity of MPO protein] (PMID 23810507)
- Vitamin E inhibits the reaction [Nicotine results in increased activity of MPO protein] (PMID 17216608)
- Nicotine inhibits the reaction [Acetic Acid results in decreased expression of NAMPT protein] (PMID 23810507)
- Mecamylamine analog inhibits the reaction [Nicotine inhibits the reaction [lipopolysaccharide, Escherichia coli O111 B4 promotes the reaction [RELA protein binds to NFKB1 protein]]] (PMID 27984197)
- methyllycaconitine analog inhibits the reaction [Nicotine inhibits the reaction [lipopolysaccharide, Escherichia coli O111 B4 promotes the reaction [RELA protein binds to NFKB1 protein]]] (PMID 27984197)
- Nicotine inhibits the reaction [lipopolysaccharide, Escherichia coli O111 B4 promotes the reaction [RELA protein binds to NFKB1 protein]] (PMID 27984197)
- Nicotine promotes the reaction [NGF protein results in increased phosphorylation of NTRK1 protein] (PMID 39505136)
